MNXR152891: Arabinofuranosyl transferase (M tb)

Reaction: trans,octa-cis-decaprenyl phosphate + Arabinofuranose-galactofuranosyl(30)-rhamanosyl-N-acetylglucosamyl-undecaprenyl diphosphate (M tb) = Decaprenylphosphoryl-beta-D-arabinofuranose + Galactofuranosyl(30)-rhamanosyl-N-acetylglucosamyl-undecaprenyl diphosphate (M tb)
Not balanced or not checked.
Compounds:
- trans,octa-cis-decaprenyl phosphate (MNXM1371455; chebi:65079), C50H81O4P, charge -2, SMILES CC(C)=CCC/C(C)=C/CC/C(C)=C\CC/C(C)=C\CC/C(C)=C\CC/C(C)=C\CC/C(C)=C\CC/C(C)=C\CC/C(C)=C\CC/C(C)=C\COP(=O)([O-])[O-]
- Arabinofuranose-galactofuranosyl(30)-rhamanosyl-N-acetylglucosamyl-undecaprenyl diphosphate (M tb) (MNXM7082; biggM:agalfragund)
- Decaprenylphosphoryl-beta-D-arabinofuranose (MNXM1372588; biggM:decda_tb)
- Galactofuranosyl(30)-rhamanosyl-N-acetylglucosamyl-undecaprenyl diphosphate (M tb) (MNXM7366; biggM:galfragund)

The same reaction in each source database:
- BiGG AFTA (Arabinofuranosyl transferase (M tb)): (E,E,E,E,E,E,E,Z,Z) decaprenyl phosphate + Arabinofuranose-galactofuranosyl(30)-rhamanosyl-N-acetylglucosamyl-undecaprenyl diphosphate (M tb) = Decaprenylphosphoryl-beta-D-arabinofuranose + Galactofuranosyl(30)-rhamanosyl-N-acetylglucosamyl-undecaprenyl diphosphate (M tb)
